# cis-1,2-dihydronaphthalene-1,2-diol:NAD+ 1,2-oxidoreductase
KEGG reaction R04115

## Equation
cis-1,2-Dihydronaphthalene-1,2-diol + NAD+ <=> Naphthalene-1,2-diol + NADH + H+

## Compounds
  NAD+ (C00003, C21H28N7O14P2)
  NADH (C00004, C21H29N7O14P2)
  H+ (C00080, H)
  Naphthalene-1,2-diol (C03012, C10H8O2)
  cis-1,2-Dihydronaphthalene-1,2-diol (C04314, C10H10O2)

## Substrate-product pairs
  NAD+ / NADH (RC00001)
  Naphthalene-1,2-diol / cis-1,2-Dihydronaphthalene-1,2-diol (RC00891)

## Pathways
  Naphthalene degradation (map00626)
  Metabolic pathways (map01100)
  Microbial metabolism in diverse environments (map01120)
  Degradation of aromatic compounds (map01220)

## Modules
  Naphthalene degradation, naphthalene => salicylate (M00534)

## Enzymes
  cis-1,2-dihydro-1,2-dihydroxynaphthalene dehydrogenase (EC 1.3.1.29)

## Orthologs
  cis-1,2-dihydro-1,2-dihydroxynaphthalene/dibenzothiophene dihydrodiol dehydrogenase (nahB, doxE, K14582)

## Cross-references
  RHEA: 11835
